Reaction catalysed:
- L-methionine + ATP + H2O = S-adenosyl-L-methionine + phosphate + diphosphate
Rhea reactions: L-methionine + ATP + H2O = S-adenosyl-L-methionine + phosphate + diphosphate (RHEA:21080)
Cofactors recorded on its proteins: Mg(2+) (786), K(+) (734), Mn(2+) (86), Co(2+) (86), NH4(+) (3)
Pathways recorded on its proteins:
- Amino-acid biosynthesis; S-adenosyl-L-methionine biosynthesis; S-adenosyl-L-methionine from L-methionine (786)

Swiss-Prot proteins (786 in 734 organisms):
- Acacia koa (Koa tree): KSAMS (A0A9E8G339)
- Acanthamoeba castellanii (Amoeba): metK (Q95032)
- Acaryochloris marina (strain MBIC 11017): metK (B0CG96)
- Acetivibrio thermocellus (strain ATCC 27405 / DSM 1237 / JCM 9322 / NBRC 103400 / NCIMB 10682 / NRRL B-4536 / VPI 7372) (Clostridium thermocellum): metK (A3DHM4)
- Acholeplasma laidlawii (strain PG-8A): metK (A9NF20)
- Acidiphilium cryptum (strain JF-5): metK (A5FXD8)
- Acidithiobacillus ferrooxidans (strain ATCC 23270 / DSM 14882 / CIP 104768 / NCIMB 8455) (Ferrobacillus ferrooxidans (strain ATCC 23270)): metK (B7J551)
- Acidithiobacillus ferrooxidans (strain ATCC 53993 / BNL-5-31) (Leptospirillum ferrooxidans (ATCC 53993)): metK (B5EN11)
- Acidovorax ebreus (strain TPSY) (Diaphorobacter sp. (strain TPSY)): metK (B9MDD1)
- Acidovorax sp. (strain JS42): metK (A1W3X4)
- Acinetobacter baumannii (strain ACICU): metK (B2HYY9)
- Acinetobacter baumannii (strain ATCC 17978 / DSM 105126 / CIP 53.77 / LMG 1025 / NCDC KC755 / 5377): metK (A3M4V2)
- Acinetobacter baumannii (strain AYE): metK (B0VC98)
- Acinetobacter baumannii (strain SDF): metK (B0VR30)
- Acinetobacter baylyi (strain ATCC 33305 / BD413 / ADP1): metK (Q6FAQ6)
- Actinidia chinensis var. chinensis (Chinese soft-hair kiwi): SAM1 (P50301), SAM2 (P50302), SAM3 (P50303)
- Actinobacillus pleuropneumoniae serotype 3 (strain JL03): metK (B0BQ17)
- Actinobacillus pleuropneumoniae serotype 5b (strain L20): metK (A3N186)
- Actinobacillus pleuropneumoniae serotype 7 (strain AP76): metK (B3H1W3)
- Actinobacillus succinogenes (strain ATCC 55618 / DSM 22257 / CCUG 43843 / 130Z): metK (A6VMK8)
- Aeropyrum pernix (strain ATCC 700893 / DSM 11879 / JCM 9820 / NBRC 100138 / K1): mat (Q9YBK2)
- Akkermansia muciniphila (strain ATCC BAA-835 / DSM 22959 / JCM 33894 / BCRC 81048 / CCUG 64013 / CIP 107961 / Muc): metK (B2UR09)
- Albidiferax ferrireducens (strain ATCC BAA-621 / DSM 15236 / T118) (Rhodoferax ferrireducens): metK (Q21RM4)
- Alcanivorax borkumensis (strain ATCC 700651 / DSM 11573 / NCIMB 13689 / SK2): metK (Q0VL83)
- Aliivibrio fischeri (strain ATCC 700601 / ES114) (Vibrio fischeri): metK (Q5E7R2)
- Aliivibrio fischeri (strain MJ11) (Vibrio fischeri): metK (B5F9T2)
- Aliivibrio salmonicida (strain LFI1238) (Vibrio salmonicida (strain LFI1238)): metK (B6EMV8)
- Alkalilimnicola ehrlichii (strain ATCC BAA-1101 / DSM 17681 / MLHE-1): metK (Q0A6D3)
- Alkaliphilus oremlandii (strain OhILAs) (Clostridium oremlandii (strain OhILAs)): metK (A8MJT0)
- Alteromonas mediterranea (strain DSM 17117 / CIP 110805 / LMG 28347 / Deep ecotype): metK (B4RWC7)
- Amoeba proteus (Amoeba) (Chaos diffluens): metK (O09486)
- Anaeromyxobacter dehalogenans (strain 2CP-C): metK (Q2IM98)
- Anaeromyxobacter dehalogenans (strain ATCC BAA-258 / DSM 21875 / 2CP-1): metK (B8J8T3)
- Anaeromyxobacter sp. (strain Fw109-5): metK (A7H6N1)
- Anaeromyxobacter sp. (strain K): metK (B4ULF7)
- Aquifex aeolicus (strain VF5): metK (O67222), mat (O67275)
- Arabidopsis thaliana (Mouse-ear cress): SAM1 (P23686), SAM2 (P17562), METK3 (Q9SJL8), METK4 (Q9LUT2)
- Archaeoglobus fulgidus (strain ATCC 49558 / DSM 4304 / JCM 9628 / NBRC 100126 / VC-16): mat (O30186)
- Aromatoleum aromaticum (strain DSM 19018 / LMG 30748 / EbN1) (Azoarcus sp. (strain EbN1)): metK (Q5P2V5)
- Ascobolus immersus: P50304
- Atriplex nummularia (Old man saltbush) (Atriplex johnstonii): SAMS1 (Q7XZR1), SAMS2 (Q6F3F3), SAMS3 (Q6F3F0), SAMS4 (Q6F3F1)
- Azoarcus olearius: metK (A1K301)
- Azobacteroides pseudotrichonymphae genomovar. CFP2: metK (B6YRP0)
- Azotobacter vinelandii (strain DJ / ATCC BAA-1303): metK (C1DKE3)
- Bacillus anthracis: metK (Q81KI0)
- Bacillus anthracis (strain A0248): metK (C3PCC4)
- Bacillus anthracis (strain CDC 684 / NRRL 3495): metK (C3LAZ9)
- Bacillus cereus (strain 03BB102): metK (C1EW36)
- Bacillus cereus (strain AH187): metK (B7HSV6)
- Bacillus cereus (strain AH820): metK (B7JT32)
- Bacillus cereus (strain ATCC 10987 / NRS 248): metK (Q72YV6)
- Bacillus cereus (strain ATCC 14579 / DSM 31 / CCUG 7414 / JCM 2152 / NBRC 15305 / NCIMB 9373 / NCTC 2599 / NRRL B-3711): metK (Q816Q8)
- Bacillus cereus (strain B4264): metK (B7H9C7)
- Bacillus cereus (strain G9842): metK (B7IL28)
- Bacillus cereus (strain Q1): metK (B9J265)
- Bacillus cereus (strain ZK / E33L): metK (Q632S5)
- Bacillus cytotoxicus (strain DSM 22905 / CIP 110041 / 391-98 / NVH 391-98): metK (A7GU40)
- Bacillus licheniformis (strain ATCC 14580 / DSM 13 / JCM 2505 / CCUG 7422 / NBRC 12200 / NCIMB 9375 / NCTC 10341 / NRRL NRS-1264 / Gibson 46): metK (Q65FV8)
- Bacillus mycoides (strain KBAB4) (Bacillus weihenstephanensis): metK (A9VLC6)
- Bacillus pumilus (strain SAFR-032): metK (A8FGH7)
- Bacillus subtilis (strain 168): metK (P54419)
- Bacillus thuringiensis (strain Al Hakam): metK (A0RJZ7)
- Bacillus thuringiensis subsp. konkukian (strain 97-27): metK (Q6HCB4)
- Bacillus velezensis (strain DSM 23117 / BGSC 10A6 / LMG 26770 / FZB42) (Bacillus amyloliquefaciens subsp. plantarum): metK (A7Z7Y9)
- Bacteroides fragilis (strain ATCC 25285 / DSM 2151 / CCUG 4856 / JCM 11019 / LMG 10263 / NCTC 9343 / Onslow / VPI 2553 / EN-2): metK (Q5LJ26)
- Bacteroides fragilis (strain YCH46): metK (Q650L4)
- Bacteroides thetaiotaomicron (strain ATCC 29148 / DSM 2079 / JCM 5827 / CCUG 10774 / NCTC 10582 / VPI-5482 / E50): metK (Q8A2T6)
- Baumannia cicadellinicola subsp. Homalodisca coagulata: metK (Q1LU70)
- Bdellovibrio bacteriovorus (strain ATCC 15356 / DSM 50701 / NCIMB 9529 / HD100): metK (Q6MPK2)
- Beta vulgaris (Sugar beet): SAMS1 (Q4H1G4), SAMS2 (Q4H1G3)
- Bifidobacterium adolescentis (strain ATCC 15703 / DSM 20083 / NCTC 11814 / E194a): metK (A1A0T9)
- Bifidobacterium animalis subsp. lactis (strain AD011): metK (B8DTW8)
- Bifidobacterium longum (strain DJO10A): metK (B3DRM6)
- Bifidobacterium longum (strain NCC 2705): metK (Q8G3H4)
- Bifidobacterium longum subsp. infantis (strain ATCC 15697 / DSM 20088 / JCM 1222 / NCTC 11817 / S12): metK (B7GUQ1)
- Blochmanniella floridana: metK (Q7VRG5)
- Blochmanniella pennsylvanica (strain BPEN): metK (Q493F2)
- Bordetella bronchiseptica (strain ATCC BAA-588 / NCTC 13252 / RB50) (Alcaligenes bronchisepticus): metK (Q7WQX8)
- Bordetella parapertussis (strain 12822 / ATCC BAA-587 / NCTC 13253): metK (Q7W200)
- Bordetella pertussis (strain Tohama I / ATCC BAA-589 / NCTC 13251): metK (Q7VUL5)
- Bordetella petrii (strain ATCC BAA-461 / DSM 12804 / CCUG 43448 / CIP 107267 / Se-1111R): metK (A9IH21)
- Borrelia garinii subsp. bavariensis (strain ATCC BAA-2496 / DSM 23469 / PBi) (Borreliella bavariensis): metK (Q661P3)
- Borreliella afzelii (strain PKo) (Borrelia afzelii): metK (Q0SND7)
- Borreliella burgdorferi (strain ATCC 35210 / DSM 4680 / CIP 102532 / B31) (Borrelia burgdorferi): metK (O50163)
- Borreliella burgdorferi (strain ZS7) (Borrelia burgdorferi): metK (B7J1U8)
- Bos taurus (Bovine): MAT1A (Q2KJC6)
- Brachyspira hyodysenteriae (strain ATCC 49526 / WA1): metK (C0QXK7)
- Bradyrhizobium diazoefficiens (strain JCM 10833 / BCRC 13528 / IAM 13628 / NBRC 14792 / USDA 110): metK (Q89HP5)
- Bradyrhizobium sp. (strain BTAi1 / ATCC BAA-1182): metK (A5ENA8)
- Bradyrhizobium sp. (strain ORS 278): metK (A4YYF1)
- Brassica juncea (Indian mustard) (Sinapis juncea): SAMS1 (P49611), MSAMS2 (Q9FUZ1), MSAMS3 (Q94FA6), MSAMS4 (Q94FA5), MSAMS5 (Q94FA4)
- Brassica rapa subsp. pekinensis (Chinese cabbage) (Brassica pekinensis): SAMS (Q5DNB1)
- Buchnera aphidicola subsp. Acyrthosiphon pisum (strain 5A): metK (B8D9I9)
- Buchnera aphidicola subsp. Acyrthosiphon pisum (strain APS) (Acyrthosiphon pisum symbiotic bacterium): metK (P57486)
- Buchnera aphidicola subsp. Acyrthosiphon pisum (strain Tuc7): metK (B8D7U1)
- Buchnera aphidicola subsp. Schizaphis graminum (strain Sg): metK (Q8K9E5)
- Burkholderia ambifaria (strain ATCC BAA-244 / DSM 16087 / CCUG 44356 / LMG 19182 / AMMD) (Burkholderia cepacia (strain AMMD)): metK (Q0BAY8)
- Burkholderia ambifaria (strain MC40-6): metK (B1YPQ4)
- Burkholderia cenocepacia (strain ATCC BAA-245 / DSM 16553 / LMG 16656 / NCTC 13227 / J2315 / CF5610) (Burkholderia cepacia (strain J2315)): metK (B4E800)
- Burkholderia cenocepacia (strain HI2424): metK (A0KBF2)
- Burkholderia lata (strain ATCC 17760 / DSM 23089 / LMG 22485 / NCIMB 9086 / R18194 / 383): metK (Q39BZ1)
- Burkholderia mallei (strain ATCC 23344): metK (Q62EZ1)
- Burkholderia mallei (strain NCTC 10229): metK (A2S860)
- Burkholderia mallei (strain NCTC 10247): metK (A3MRQ4)
- Burkholderia mallei (strain SAVP1): metK (A1V7L5)
- Burkholderia orbicola (strain AU 1054): metK (Q1BSN9)
- Burkholderia orbicola (strain MC0-3): metK (B1K0F2)
- Burkholderia pseudomallei (strain 1106a): metK (A3NQ73)
- Burkholderia pseudomallei (strain 1710b): metK (Q3JX94)
- Burkholderia pseudomallei (strain 668): metK (A3N4I1)
- Burkholderia pseudomallei (strain K96243): metK (Q63YH5)
- Burkholderia thailandensis (strain ATCC 700388 / DSM 13276 / CCUG 48851 / CIP 106301 / E264): metK (Q2T267)
- Burkholderia vietnamiensis (strain G4 / LMG 22486) (Burkholderia cepacia (strain R1808)): metK (A4JIQ4)
- Caenorhabditis elegans: sams-1 (O17680), sams-3 (P50305), sams-4 (P50306), sams-5 (Q27522)
- Caldanaerobacter subterraneus subsp. tengcongensis (strain DSM 15242 / JCM 11007 / NBRC 100824 / MB4) (Thermoanaerobacter tengcongensis): metK (Q8RCE4)
- Caldicellulosiruptor bescii (strain ATCC BAA-1888 / DSM 6725 / KCTC 15123 / Z-1320) (Anaerocellum thermophilum): metK (B9MQ10)
- Caldicellulosiruptor saccharolyticus (strain ATCC 43494 / DSM 8903 / Tp8T 6331): metK (A4XHT8)
- Caldivirga maquilingensis (strain ATCC 700844 / DSM 13496 / JCM 10307 / IC-167): mat (A8MD44)
- Camellia sinensis (Tea plant) (Thea sinensis): SAM (Q9LDQ7)
- Carboxydothermus hydrogenoformans (strain ATCC BAA-161 / DSM 6008 / Z-2901): metK (Q3AFS4)
- Carica papaya (Papaya): SAMS (Q8GTL5)
- Catharanthus roseus (Madagascar periwinkle) (Vinca rosea): SAMS1 (Q96551), SAMS2 (Q96552), SAMS3 (Q96553)
- Cellvibrio japonicus (strain Ueda107) (Pseudomonas fluorescens subsp. cellulosa): metK (B3PGF2)
- Cereibacter sphaeroides (strain ATCC 17023 / DSM 158 / JCM 6121 / CCUG 31486 / LMG 2827 / NBRC 12203 / NCIMB 8253 / ATH 2.4.1.) (Rhodobacter sphaeroides): metK (Q3IW86)
- Cereibacter sphaeroides (strain ATCC 17029 / ATH 2.4.9) (Rhodobacter sphaeroides): metK (A3PPW0)
- Chlamydomonas reinhardtii (Chlamydomonas smithii): METM (A8HYU5)
- Chlorobaculum parvum (strain DSM 263 / NCIMB 8327) (Chlorobium vibrioforme subsp. thiosulfatophilum): metK (B3QMF6)
- Chlorobaculum tepidum (strain ATCC 49652 / DSM 12025 / NBRC 103806 / TLS) (Chlorobium tepidum): metK (Q8KEG7)
- Chlorobium chlorochromatii (strain CaD3): metK (Q3AQC3)
- Chlorobium limicola (strain DSM 245 / NBRC 103803 / 6330): metK (B3EDY2)
- Chlorobium luteolum (strain DSM 273 / BCRC 81028 / 2530) (Pelodictyon luteolum): metK (Q3B531)
- Chlorobium phaeobacteroides (strain DSM 266 / SMG 266 / 2430): metK (A1BEZ3)
- Chlorobium phaeovibrioides (strain DSM 265 / 1930) (Prosthecochloris vibrioformis (strain DSM 265)): metK (A4SF76)
- Chloroflexus aurantiacus (strain ATCC 29364 / DSM 637 / Y-400-fl): metK (B9LBJ9)
- Chloroflexus aurantiacus (strain ATCC 29366 / DSM 635 / J-10-fl): metK (A9WGQ3)
- Christiangramia forsetii (strain DSM 17595 / CGMCC 1.15422 / KT0803) (Gramella forsetii): metK (A0LY55)
- Chromobacterium violaceum (strain ATCC 12472 / DSM 30191 / JCM 1249 / CCUG 213 / NBRC 12614 / NCIMB 9131 / NCTC 9757 / MK): metK (Q7NZF9)
- Chromohalobacter israelensis (strain ATCC BAA-138 / DSM 3043 / CIP 106854 / NCIMB 13768 / 1H11) (Chromohalobacter salexigens): metK (Q1R0L1)
- Citrobacter koseri (strain ATCC BAA-895 / CDC 4225-83 / SGSC4696): metK (A8APG1)
- Clavibacter michiganensis subsp. michiganensis (strain NCPPB 382): metK (A5CRX0)
- Clavibacter sepedonicus (Clavibacter michiganensis subsp. sepedonicus): metK (B0REV4)
- Clostridioides difficile (strain 630) (Peptoclostridium difficile): metK (Q18CL7)
- Clostridium acetobutylicum (strain ATCC 824 / DSM 792 / JCM 1419 / IAM 19013 / LMG 5710 / NBRC 13948 / NRRL B-527 / VKM B-1787 / 2291 / W): metK (Q97F85)
- Clostridium botulinum (strain ATCC 19397 / Type A): metK (A7FQI8)
- Clostridium botulinum (strain Alaska E43 / Type E3): metK (B2UZL0)
- Clostridium botulinum (strain Eklund 17B / Type B): metK (B2TK10)
- Clostridium botulinum (strain Hall / ATCC 3502 / NCTC 13319 / Type A): metK (A5HY62)
- Clostridium botulinum (strain Kyoto / Type A2): metK (C1FQQ5)
- Clostridium botulinum (strain Langeland / NCTC 10281 / Type F): metK (A7G9S1)
- Clostridium botulinum (strain Loch Maree / Type A3): metK (B1KST9)
- Clostridium botulinum (strain Okra / Type B1): metK (B1IE45)
- Clostridium novyi (strain NT): metK (A0Q2Y4)
- Clostridium perfringens (strain ATCC 13124 / DSM 756 / JCM 1290 / NCIMB 6125 / NCTC 8237 / Type A): metK (Q0TND4)
- Clostridium perfringens (strain SM101 / Type A): metK (Q0SR05)
- Clostridium tetani (strain Massachusetts / E88): metK (Q898W7)
- Colwellia psychrerythraea (strain 34H / ATCC BAA-681) (Vibrio psychroerythus): metK (Q486L6)
- Corynebacterium aurimucosum (strain ATCC 700975 / DSM 44827 / CIP 107346 / CN-1) (Corynebacterium nigricans): metK (C3PG24)
- Corynebacterium diphtheriae (strain ATCC 700971 / NCTC 13129 / Biotype gravis): metK (P61945)
- Corynebacterium efficiens (strain DSM 44549 / YS-314 / AJ 12310 / JCM 11189 / NBRC 100395): metK (Q8FT48)
- Corynebacterium glutamicum (strain ATCC 13032 / DSM 20300 / JCM 1318 / BCRC 11384 / CCUG 27702 / LMG 3730 / NBRC 12168 / NCIMB 10025 / NRRL B-2784 / 534): metK (Q9K5E4)
- Corynebacterium jeikeium (strain K411): metK (Q4JVH7)
- Corynebacterium kroppenstedtii (strain DSM 44385 / JCM 11950 / CIP 105744 / CCUG 35717): metK (C4LIT2)
- Corynebacterium urealyticum (strain ATCC 43042 / DSM 7109): metK (B1VDN7)
- Coxiella burnetii (strain CbuG_Q212) (Coxiella burnetii (strain Q212)): metK (B6J3Q9)
- Coxiella burnetii (strain CbuK_Q154) (Coxiella burnetii (strain Q154)): metK (B6J6H0)
- Coxiella burnetii (strain Dugway 5J108-111): metK (A9KD87)
- Coxiella burnetii (strain RSA 331 / Henzerling II): metK (A9N9E2)
- Coxiella burnetii (strain RSA 493 / Nine Mile phase I): metK (Q83A78)
- Crocosphaera subtropica (strain ATCC 51142 / BH68) (Cyanothece sp. (strain ATCC 51142)): metK (B1WZM0)
- Cronobacter sakazakii (strain ATCC BAA-894) (Enterobacter sakazakii): metK (A7MJQ6)
- Cupriavidus metallidurans (strain ATCC 43123 / DSM 2839 / NBRC 102507 / CH34) (Ralstonia metallidurans): metK (Q1LS34)
- Cupriavidus necator (strain ATCC 17699 / DSM 428 / KCTC 22496 / NCIMB 10442 / H16 / Stanier 337) (Ralstonia eutropha): metK (Q0KF39)
- Cupriavidus pinatubonensis (strain JMP 134 / LMG 1197) (Cupriavidus necator (strain JMP 134)): metK (Q476V0)
- Cutibacterium acnes (strain DSM 16379 / KPA171202) (Propionibacterium acnes): metK (Q6A8H3)
- Cyanothece sp. (strain PCC 7425 / ATCC 29141): metK (B8HWM0)
- Cytophaga hutchinsonii (strain ATCC 33406 / DSM 1761 / CIP 103989 / NBRC 15051 / NCIMB 9469 / D465): metK (Q11PM7)
- Daucus carota (Wild carrot): SAMS1 (Q56TU4), SAMS2 (Q56TU3)
- Dechloromonas aromatica (strain RCB): metK (Q47JN4)
- Dehalococcoides mccartyi (strain ATCC BAA-2100 / JCM 16839 / KCTC 5957 / BAV1): metK (A5FRV2)
- Dehalococcoides mccartyi (strain ATCC BAA-2266 / KCTC 15142 / 195) (Dehalococcoides ethenogenes (strain 195)): metK (Q3Z943)
- Dehalococcoides mccartyi (strain CBDB1): metK (Q3ZZN7)
- Deinococcus deserti (strain DSM 17065 / CIP 109153 / LMG 22923 / VCD115): metK (C1CY25)
- Deinococcus geothermalis (strain DSM 11300 / CIP 105573 / AG-3a): metK (Q1J1P4)
- Deinococcus radiodurans (strain ATCC 13939 / DSM 20539 / JCM 16871 / CCUG 27074 / LMG 4051 / NBRC 15346 / NCIMB 9279 / VKM B-1422 / R1): metK (Q9RWM6)
- Delftia acidovorans (strain DSM 14801 / SPH-1): metK (A9BXF7)
- Dendrobium crumenatum (Tropical pigeon orchid): SAMS (Q944U4)
- Desulfitobacterium hafniense (strain DSM 10664 / DCB-2): metK (B8FSB9)
- Desulforamulus reducens (strain ATCC BAA-1160 / DSM 100696 / MI-1) (Desulfotomaculum reducens): metK (A4J945)
- Desulforudis audaxviator (strain MP104C): metK (B1I6C4)
- Desulfosudis oleivorans (strain DSM 6200 / JCM 39069 / Hxd3) (Desulfococcus oleovorans): metK (A8ZYC8)
- Desulfotalea psychrophila (strain LSv54 / DSM 12343): metK (Q6AQ43)
- Dianthus caryophyllus (Carnation) (Clove pink): SAM2 (P24260)
- Dichelobacter nodosus (strain VCS1703A): metK (A5EY13)
- Dictyostelium discoideum (Social amoeba): metK (Q54F07)
- Drosophila melanogaster (Fruit fly): Sams (P40320)
- Ectopseudomonas mendocina (strain ymp) (Pseudomonas mendocina): metK (A4XPF8)
- Edwardsiella ictaluri (strain 93-146): metK (C5BAV4)
- Elaeagnus umbellata (Autumn olive) (Elaeagnus crispa): SAMS1 (Q9AT56), SAMS2 (Q9AT55)
- Enterobacter sp. (strain 638): metK (A4WE78)
- Enterococcus faecalis (strain ATCC 700802 / V583): metK (Q837P9)
- Erwinia tasmaniensis (strain DSM 17950 / CFBP 7177 / CIP 109463 / NCPPB 4357 / Et1/99): metK (B2VF06)
- Erythrobacter litoralis (strain HTCC2594): metK (Q2N5U2)
- Escherichia coli (strain 55989 / EAEC): metK (B7LFK4)
- Escherichia coli (strain ATCC 8739 / DSM 1576 / NBRC 3972 / NCIMB 8545 / WDCM 00012 / Crooks): metK (B1IT65)
- Escherichia coli (strain K12 / DH10B): metK (B1XFA4)
- Escherichia coli (strain K12 / MC4100 / BW2952): metK (C5A0L1)
- Escherichia coli (strain K12): metK (P0A817)
- Escherichia coli (strain SE11): metK (B6I780)
- Escherichia coli (strain SMS-3-5 / SECEC): metK (B1LDF1)
- Escherichia coli O127:H6 (strain E2348/69 / EPEC): metK (B7UHY9)
- Escherichia coli O139:H28 (strain E24377A / ETEC): metK (A7ZR64)
- Escherichia coli O157:H7: metK (P0A819)
- Escherichia coli O157:H7 (strain EC4115 / EHEC): metK (B5YQD9)
- Escherichia coli O17:K52:H18 (strain UMN026 / ExPEC): metK (B7N7J5)
- Escherichia coli O6:H1 (strain CFT073 / ATCC 700928 / UPEC): metK (P0A818)
- Escherichia coli O6:K15:H31 (strain 536 / UPEC): metK (Q0TDR0)
- Escherichia coli O7:K1 (strain IAI39 / ExPEC): metK (B7NI05)
- Escherichia coli O8 (strain IAI1): metK (B7LYX2)
- Escherichia coli O9:H4 (strain HS): metK (A8A481)
- Escherichia fergusonii (strain ATCC 35469 / DSM 13698 / CCUG 18766 / IAM 14443 / JCM 21226 / LMG 7866 / NBRC 102419 / NCTC 12128 / CDC 0568-73): metK (B7LPQ9)
- Fervidobacterium nodosum (strain ATCC 35602 / DSM 5306 / Rt17-B1): metK (A7HJA9)
- Finegoldia magna (strain ATCC 29328 / DSM 20472 / WAL 2508) (Peptostreptococcus magnus): metK (B0S2I6)
- Flavobacterium johnsoniae (strain ATCC 17061 / DSM 2064 / JCM 8514 / BCRC 14874 / CCUG 350202 / NBRC 14942 / NCIMB 11054 / UW101) (Cytophaga johnsonae): metK (A5FJU1)
- Flavobacterium psychrophilum (strain ATCC 49511 / DSM 21280 / CIP 103535 / JIP02/86): metK (A6GWA9)
- Francisella philomiragia subsp. philomiragia (strain ATCC 25017 / CCUG 19701 / FSC 153 / O#319-036): metK (B0TX15)
- Francisella tularensis subsp. holarctica (strain FTNF002-00 / FTA): metK (A7NEB4)
- Francisella tularensis subsp. holarctica (strain LVS): metK (Q2A1N2)
- Francisella tularensis subsp. holarctica (strain OSU18): metK (Q0BKD0)
- Francisella tularensis subsp. mediasiatica (strain FSC147): metK (B2SFE1)
- Francisella tularensis subsp. novicida (strain ATCC 15482 / CCUG 33449 / U112): metK (A0Q862)
- Francisella tularensis subsp. tularensis (strain FSC 198): metK (Q14JT0)
- Francisella tularensis subsp. tularensis (strain SCHU S4 / Schu 4): metK (Q5NIC7)
- Francisella tularensis subsp. tularensis (strain WY96-3418): metK (A4IWA4)
- Frankia casuarinae (strain DSM 45818 / CECT 9043 / HFP020203 / CcI3): metK1 (Q2J8P2), metK2 (Q2J843)
- Fusobacterium nucleatum subsp. nucleatum (strain ATCC 25586 / DSM 15643 / BCRC 10681 / CIP 101130 / JCM 8532 / KCTC 2640 / LMG 13131 / VPI 4355): metK (Q8RGE5)
- Geobacillus kaustophilus (strain HTA426): metK (Q5KW02)
- Geobacillus sp. (strain WCH70): metK (C5D6E9)
- Geobacillus thermodenitrificans (strain NG80-2): metK (A4IRZ1)
- Geobacter metallireducens (strain ATCC 53774 / DSM 7210 / GS-15): metK (Q39W48)
- Geobacter sp. (strain M21): metK (C6E2L2)
- Geobacter sulfurreducens (strain ATCC 51573 / DSM 12127 / PCA): metK (P61946)
- Geotalea uraniireducens (strain Rf4) (Geobacter uraniireducens): metK (A5GA66)
- Glaesserella parasuis serovar 5 (strain SH0165) (Haemophilus parasuis): metK (B8F4B2)
- Gloeobacter violaceus (strain ATCC 29082 / PCC 7421): metK (Q7NHG0)
- Gloeothece citriformis (strain PCC 7424) (Cyanothece sp. (strain PCC 7424)): metK (B7KFF5)
- Gluconacetobacter diazotrophicus (strain ATCC 49037 / DSM 5601 / CCUG 37298 / CIP 103539 / LMG 7603 / PAl5): metK (A9HE98)
- Gluconobacter oxydans (strain 621H) (Gluconobacter suboxydans): metK (Q5FSK6)
- Gossypium hirsutum (Upland cotton) (Gossypium mexicanum): SAMS (A7L2Z6)
- Granulibacter bethesdensis (strain ATCC BAA-1260 / CGDNIH1): metK (Q0BPF5)
- Haemophilus ducreyi (strain 35000HP / ATCC 700724): metK (Q7VNG7)
- Haemophilus influenzae (strain 86-028NP): metK (Q4QLC5)
- Haemophilus influenzae (strain ATCC 51907 / DSM 11121 / KW20 / Rd): metK (P43762)
- Haemophilus influenzae (strain PittEE): metK (A5UCT6)
- Haemophilus influenzae (strain PittGG): metK (A5UIU0)
- Hahella chejuensis (strain KCTC 2396): metK (Q2SLT3)
- Halalkalibacterium halodurans (strain ATCC BAA-125 / DSM 18197 / FERM 7344 / JCM 9153 / C-125) (Bacillus halodurans): metK (Q9K7Q9)
- Haloarcula marismortui (strain ATCC 43049 / DSM 3752 / JCM 8966 / VKM B-1809) (Halobacterium marismortui): mat (Q5V2S5)
- Halobacterium salinarum (strain ATCC 29341 / DSM 671 / R1): mat (B0R5A8)
- Halobacterium salinarum (strain ATCC 700922 / JCM 11081 / NRC-1) (Halobacterium halobium): mat (Q9HQ73)
- Haloquadratum walsbyi (strain DSM 16790 / HBSQ001): mat (Q18H49)
- Hamiltonella defensa subsp. Acyrthosiphon pisum (strain 5AT): metK (C4K3W7)
- Helicobacter acinonychis (strain Sheeba): metK (Q17YQ7)
- Helicobacter hepaticus (strain ATCC 51449 / 3B1): metK (Q7VFY5)
- Helicobacter pylori (strain ATCC 700392 / 26695) (Campylobacter pylori): metK (P56460)
- Helicobacter pylori (strain DSM 105292 / G27): metK (B5Z9W8)
- Helicobacter pylori (strain HPAG1): metK (Q1CUW4)
- Helicobacter pylori (strain J99 / ATCC 700824) (Campylobacter pylori J99): metK (Q9ZMN5)
- Helicobacter pylori (strain P12): metK (B6JPU7)
- Helicobacter pylori (strain Shi470): metK (B2US27)
- Herminiimonas arsenicoxydans: metK (A4G977)
- Histophilus somni (strain 129Pt) (Haemophilus somnus): metK (Q0I559)
- Histophilus somni (strain 2336) (Haemophilus somnus): metK (B0UWT3)
- Homo sapiens (Human): MAT1A (Q00266), MAT2A (P31153)
- Hordeum vulgare (Barley): SAM1 (P50299), SAM2 (Q4LB23), SAM3 (Q4LB22), SAM4 (Q4LB21)
- Hydrogenovibrio crunogenus (strain DSM 25203 / XCL-2) (Thiomicrospira crunogena): metK (Q31EL0)
- Hyperthermus butylicus (strain DSM 5456 / JCM 9403 / PLM1-5): mat (A2BIZ8)
- Hyphomonas neptunium (strain ATCC 15444): metK (Q0C429)
- Idiomarina loihiensis (strain ATCC BAA-735 / DSM 15497 / L2-TR): metK (Q5QVM7)
- Jannaschia sp. (strain CCS1): metK (Q28UI9)
- Janthinobacterium sp. (strain Marseille) (Minibacterium massiliensis): metK (A6T2Z1)
- Klebsiella pneumoniae subsp. pneumoniae (strain ATCC 700721 / MGH 78578): metK (A6TDV1)
- Klebsiella variicola (strain 342) (Klebsiella pneumoniae): metK (B5XUA8)
- Kosmotoga olearia (strain ATCC BAA-1733 / DSM 21960 / TBF 19.5.1): metK (C5CD66)
- Lachnoclostridium phytofermentans (strain ATCC 700394 / DSM 18823 / ISDg) (Clostridium phytofermentans): metK (A9KL72)
- Lacticaseibacillus casei (strain BL23) (Lactobacillus casei): metK (B3WCC9)
- Lacticaseibacillus paracasei (strain ATCC 334 / BCRC 17002 / CCUG 31169 / CIP 107868 / KCTC 3260 / NRRL B-441) (Lactobacillus paracasei): metK (Q03AU4)
- Lactiplantibacillus plantarum (strain ATCC BAA-793 / NCIMB 8826 / WCFS1) (Lactobacillus plantarum): metK (Q88XB8)
- Lactobacillus acidophilus (strain ATCC 700396 / NCK56 / N2 / NCFM): metK (Q5FIN8)
- Lactobacillus helveticus (strain DPC 4571): metK (A8YWU7)
- Lactobacillus johnsonii (strain CNCM I-12250 / La1 / NCC 533): metK (Q74KS4)
- Lactococcus lactis subsp. cremoris (strain MG1363): metK (A2RN40)
- Lactococcus lactis subsp. cremoris (strain SK11): metK (Q02WN8)
- Lactococcus lactis subsp. lactis (strain IL1403) (Streptococcus lactis): metK (Q9CEE0)
- Laribacter hongkongensis (strain HLHK9): metK (C1DCT7)
- Latilactobacillus sakei subsp. sakei (strain 23K) (Lactobacillus sakei subsp. sakei): metK (Q38YF8)
- Legionella jeonii: metK (Q7WYG5)
- Legionella pneumophila (strain Corby): metK (A5IDK5)
- Legionella pneumophila (strain Lens): metK (Q5WV18)
- Legionella pneumophila (strain Paris): metK (Q5X3N0)
- Legionella pneumophila subsp. pneumophila (strain Philadelphia 1 / ATCC 33152 / DSM 7513): metK (Q5ZTY6)
- Leifsonia xyli subsp. xyli (strain CTCB07): metK (Q6AF79)
- Leishmania infantum: METK (O43938)
- Leptospira borgpetersenii serovar Hardjo-bovis (strain JB197): metK (Q04SB8)
- Leptospira borgpetersenii serovar Hardjo-bovis (strain L550): metK (Q050E4)
- Leptospira interrogans serogroup Icterohaemorrhagiae serovar Lai (strain 56601): metK (Q8CXS7)
- Leptospira interrogans serogroup Icterohaemorrhagiae serovar copenhageni (strain Fiocruz L1-130): metK (Q72SM5)
- Leptothrix cholodnii (strain ATCC 51168 / LMG 8142 / SP-6) (Leptothrix discophora (strain SP-6)): metK (B1Y6S3)
- Leuconostoc citreum (strain KM20): metK (B1N092)
- Leuconostoc mesenteroides subsp. mesenteroides (strain ATCC 8293 / DSM 20343 / BCRC 11652 / CCM 1803 / JCM 6124 / NCDO 523 / NBRC 100496 / NCIMB 8023 / NCTC 12954 / NRRL B-1118 / 37Y): metK (Q03VI4)
- Levilactobacillus brevis (strain ATCC 367 / BCRC 12310 / CIP 105137 / JCM 1170 / LMG 11437 / NCIMB 947 / NCTC 947) (Lactobacillus brevis): metK (Q03QA4)
- Ligilactobacillus salivarius (strain UCC118) (Lactobacillus salivarius): metK (Q1WUT4)
- Limosilactobacillus fermentum (strain NBRC 3956 / LMG 18251) (Lactobacillus fermentum): metK (B2GDG2)
- Limosilactobacillus reuteri (strain DSM 20016) (Lactobacillus reuteri): metK (A5VL29)
- Limosilactobacillus reuteri subsp. reuteri (strain JCM 1112) (Lactobacillus reuteri): metK (B2G8G3)
- Listeria innocua serovar 6a (strain ATCC BAA-680 / CLIP 11262): metK (Q92AZ5)
- Listeria monocytogenes serotype 4a (strain HCC23): metK (B8DFQ7)
- Listeria monocytogenes serotype 4b (strain CLIP80459): metK (C1KVW3)
- Listeria monocytogenes serotype 4b (strain F2365): metK (Q71Z03)
- Listeria monocytogenes serovar 1/2a (strain ATCC BAA-679 / EGD-e): metK (Q8Y6M0)
- Listeria welshimeri serovar 6b (strain ATCC 35897 / DSM 20650 / CCUG 15529 / CIP 8149 / NCTC 11857 / SLCC 5334 / V8): metK (A0AJB9)
- Litchi chinensis (Lychee): SAMS (Q84MM2)
- Macaca fascicularis (Crab-eating macaque) (Cynomolgus monkey): MAT2A (Q4R924)
- Magnetococcus marinus (strain ATCC BAA-1437 / JCM 17883 / MC-1): metK (A0LCX5)
- Mannheimia succiniciproducens (strain KCTC 0769BP / MBEL55E): metK (Q65UT4)
- Maricaulis maris (strain MCS10) (Caulobacter maris): metK (Q0ALW2)
- Maridesulfovibrio salexigens (strain ATCC 14822 / DSM 2638 / NCIMB 8403 / VKM B-1763) (Desulfovibrio salexigens): metK (C6C1U5)
- Marinobacter nauticus (strain ATCC 700491 / DSM 11845 / VT8) (Marinobacter aquaeolei): metK (A1U547)
- Marinomonas sp. (strain MWYL1): metK (A6W3D6)
- Medicago sativa subsp. falcata (Sickle medic) (Medicago falcata): SAMS (A4ULF8)
- Medicago truncatula (Barrel medic) (Medicago tribuloides): METK (A4PU48)
- Mesembryanthemum crystallinum (Common ice plant) (Cryophytum crystallinum): METK (P93254)
- Mesoplasma florum (strain ATCC 33453 / NBRC 100688 / NCTC 11704 / L1) (Acholeplasma florum): metK (Q6F1M6)
- Mesorhizobium japonicum (strain LMG 29417 / CECT 9101 / MAFF 303099) (Mesorhizobium loti (strain MAFF 303099)): metK (Q98A80)
- Methanobrevibacter smithii (strain ATCC 35061 / DSM 861 / OCM 144 / PS): mat (A5UMW7)
- Methanocaldococcus jannaschii (strain ATCC 43067 / DSM 2661 / JAL-1 / JCM 10045 / NBRC 100440) (Methanococcus jannaschii): mat (Q58605)
- Methanococcoides burtonii (strain DSM 6242 / NBRC 107633 / OCM 468 / ACE-M): mat (Q12WC8)
- Methanococcus aeolicus (strain ATCC BAA-1280 / DSM 17508 / OCM 812 / Nankai-3): mat (A6UU75)
- Methanococcus maripaludis (Methanococcus deltae): mat (P0CW62)
- Methanococcus maripaludis (strain C5 / ATCC BAA-1333): mat (A4G0T1)
- Methanococcus maripaludis (strain C6 / ATCC BAA-1332): mat (A9A923)
- Methanococcus maripaludis (strain C7 / ATCC BAA-1331): mat (A6VHQ4)
- Methanococcus maripaludis (strain DSM 14266 / JCM 13030 / NBRC 101832 / S2 / LL): mat (P0CW63)
- Methanococcus vannielii (strain ATCC 35089 / DSM 1224 / JCM 13029 / OCM 148 / SB): mat (A6UQS6)
- Methanopyrus kandleri (strain AV19 / DSM 6324 / JCM 9639 / NBRC 100938): mat (Q8TV85)
- Methanoregula boonei (strain DSM 21154 / JCM 14090 / 6A8): mat (A7I771)
- Methanosarcina acetivorans (strain ATCC 35395 / DSM 2834 / JCM 12185 / C2A): mat (Q8TU57)
- Methanosarcina barkeri (strain Fusaro / DSM 804): mat (Q46CW6)
- Methanosarcina mazei (strain ATCC BAA-159 / DSM 3647 / Goe1 / Go1 / JCM 11833 / OCM 88) (Methanosarcina frisia): mat (Q8PWS4)
- Methanosphaera stadtmanae (strain ATCC 43021 / DSM 3091 / JCM 11832 / MCB-3): mat (Q2NEB3)
- Methanospirillum hungatei JF-1 (strain ATCC 27890 / DSM 864 / NBRC 100397 / JF-1): mat (Q2FN14)
- Methanothermobacter marburgensis (strain ATCC BAA-927 / DSM 2133 / JCM 14651 / NBRC 100331 / OCM 82 / Marburg) (Methanobacterium thermoautotrophicum): mat (P26498)
- Methanothermobacter thermautotrophicus (strain ATCC 29096 / DSM 1053 / JCM 10044 / NBRC 100330 / Delta H) (Methanobacterium thermoautotrophicum): mat (O27429)

This is EC 2.5.1.6, methionine adenosyltransferase.
Other names: AdoMet synthetase; S-adenosylmethionine synthetase
Class: Transferases (EC 2.-.-.-) > Transferring alkyl or aryl groups, other than methyl groups (EC 2.5.-.-) > Transferring alkyl or aryl groups, other than methyl groups (EC 2.5.1.-)
Comments:
- Formerly EC 2.4.2.13. (part 1 of 2)
